MNXR203805: reaction in the MetaNetX namespace

Reaction: NADH (MNXM10) + L-proline (MNXM114) + formaldehyde (MNXM1364673) + H(+) (MNXM1) = N-methyl-L-proline (MNXM12285) + NAD(+) (MNXM8) + H2O (WATER)
Mass and charge balanced.
Compounds:
- NADH (MNXM10; chebi:57945), C21H27N7O14P2, charge -2, SMILES NC(=O)C1=CN([C@@H]2O[C@H](COP(=O)([O-])OP(=O)([O-])OC[C@H]3O[C@@H](N4C=NC5=C4N=CN=C5N)[C@H](O)[C@@H]3O)[C@@H](O)[C@H]2O)C=CC1
- L-proline (MNXM114; chebi:60039), C5H9NO2, charge 0, SMILES O=C([O-])[C@@H]1CCC[NH2+]1
- formaldehyde (MNXM1364673; chebi:16842), CH2O, charge 0, SMILES [H]C([H])=O
- H(+) (MNXM1; mnx:PROTON), H, charge 1, SMILES [H+]
- N-methyl-L-proline (MNXM12285; chebi:133743), C6H11NO2, charge 0, SMILES C[NH+]1CCC[C@H]1C(=O)[O-]
- NAD(+) (MNXM8; chebi:57540), C21H26N7O14P2, charge -1, SMILES NC(=O)C1=CC=C[N+]([C@@H]2O[C@H](COP(=O)([O-])OP(=O)([O-])OC[C@H]3O[C@@H](N4C=NC5=C4N=CN=C5N)[C@H](O)[C@@H]3O)[C@@H](O)[C@H]2O)=C1
- H2O (WATER; mnx:WATER), H2O, charge 0, SMILES [H]O[H]

The same reaction in each source database:
- Rhea 83899: N-methyl-L-proline + NAD(+) + H2O = L-proline + formaldehyde + NADH + H(+)
